Expression and regulatory roles of lncRNAs in G-CIMP-low vs G-CIMP-high Glioma: an in-silico analysis
Expression and regulatory roles of lncRNAs in G-CIMP-low vs G-CIMP-high Glioma: an in-silico analysis. Indrani Datta, et al. J Transl Med. 2021;19:182. PMC8086286, F2

Results from Ingenuity Pathway Analysis, a TP53 was identified as an upstream regulator of PANDAR and PVT1. b Differential lncRNAs associated with development of a carcinogenic activity. c This gene–gene network includes 6 differentially expressed lncRNAs (PVT1, PANDAR, FOXD2-AS1, CYTOR, CRNDE, and HOTAIRM1) and captures elements of cell growth, proliferation, survival and death

Text mining of the figure suggests these Homo sapiens genes: TP53, PANDAR, BIK, PIDD1, CAMLG, PVT1, FOXD2-AS1, HOXA4, HOTAIRM1, SNAI1, NOTCH1, BMI1, BBC3, HOXA1, MYC, CYTOR, PCA3, EZH2, SPI1, DUSP5, MAP3K8, CASC2, CCNE1, EPHA2, CRNDE, TIAM1, GADD45B, EPB41L4A-AS1, DUSP6, FGFR3, FOXO4
Text mining of the figure suggests these Mus musculus genes: Bik, Pidd1, Pvt1, Hoxa4, Hotairm1, Snai1, Notch1, ap, Bmi1, Bbc3, Hoxa1, Myc, Ezh2, Spi1, Dusp5, Map3k8, Ccne1, Epha2, Crnde, Tiam1, Gadd45b, Dusp6, Fgfr3, Foxo4
